PFKFB4 (6-phosphofructo-2-kinase/fructose-2,6-biphosphatase 4)
Homo sapiens, PhosphoSitePlus regulatory sites

Protein type: Carbohydrate Metabolism - fructose and mannose; EC 2.7.1.105; EC 3.1.3.46; Kinase, other; Motility/polarity/chemotaxis; Phosphatase (non-protein)
UniProt: Q16877

Modified sites with a known effect (1):
- T140 phosphorylation: TTRERRAtIFNFGEQ | function: protein stabilization | process: cell motility, induced; cell growth, induced | PMID 36109523
